transglutaminase 5
KEGG ortholog K05622
Symbol: TGM5
EC: 2.3.2.13

## Pathways
  Cornified envelope formation (map04382)

## Diseases
  Peeling skin syndrome (H00737)

## Functional classification
  Enzymes > 2. Transferases > 2.3  Acyltransferases > 2.3.2  Aminoacyltransferases > 2.3.2.13  protein-glutamine gamma-glutamyltransferase

## Genes in model organisms
  Homo sapiens (human): TGM5
  Mus musculus (house mouse): Tgm5
  Rattus norvegicus (rat): Tgm5
  Danio rerio (zebrafish): tgm8, tgm5l

## Cross-references
  GO: 0003810
